L-homocysteine biosynthesis in Halorhodospira halophila (strain DSM 244 / SL1) (Ectothiorhodospira halophila (strain DSM 244 / SL1))

Class: Amino-acid biosynthesis

Sub-pathway: L-homocysteine from S-adenosyl-L-homocysteine
Step 1 of 1: Adenosylhomocysteinase, gene ahcY (Hhal_1675), UniProt A1WXM7, EC 3.13.2.1
  S-adenosyl-L-homocysteine + H2O = L-homocysteine + adenosine [RHEA:21708]
  Cofactors: NAD(+)
  Location: Cytoplasm
  Function: May play a key role in the regulation of the intracellular concentration of adenosylhomocysteine.
  Evidence for the pathway: by sequence model
